MNXR121456: (methylsulfanyl)alkanaldoxime N-monooxygenase

Reaction: (Z)-1-(glutathion-S-yl)-N-hydroxy-omega-(methylsulfanyl)hexan-1-imine (MNXM10377) + an oxidized flavin (MNXM729100) + 2 H2O (WATER) = (E)-6-(methylsulfanyl)hexanal oxime (MNXM3517) + glutathione (MNXM490899) + a reduced flavin (MNXM728238) + O2 (MNXM735438)
Not balanced or not checked.
EC numbers: 1.14.14.43 ((methylsulfanyl)alkanaldoxime N-monooxygenase)

The same reaction in each source database:
- MetaCyc RXN-18164: (E)-6-(methylsulfanyl)hexanal oxime + dioxygen + a reduced [NADPH-hemoprotein reductase] + glutathione => (Z)-1-(glutathion-S-yl)-N-hydroxy-omega-(methylsulfanyl)hexan-1-imine + 2 H2O + an oxidized [NADPH-hemoprotein reductase]
